BUB3 (Homo sapiens): relations recorded in Comparative Toxicogenomics Database
This database curates links between chemicals and genes. Its gene-to-gene pairs are inferred by rule, often only because both genes are linked to the same chemical, so the cited papers may not show a direct effect.

BUB3 has its expression controlled by INS [PMID 28628672]; NOG [PMID 27188386].
BUB3 has its state changed by AQP7 [PMID 11972053, 32406909]; AQP9 [PMID 11972053, 19341753, 32406909]; AS3MT [PMID 28537708, 32406909]; CTSL [PMID 23968587, 32406909]; GSTO1 [PMID 16930657, 32406909]; PNP [PMID 12928150, 19248796, 32406909]; SLCO1B1 [PMID 16479312, 32406909].
BUB3 is affected by (-)-demecolcine [PMID 23649840]; 2-methylcholine [PMID 21179406]; 3-isobutyl-1-methyl-7H-xanthine [PMID 28628672]; 5-fluorouracil [PMID 15585135, 16803524]; Bisphenol B [PMID 34186270]; CH-223191 [PMID 29704546]; Copper [PMID 30911355]; FR900359 [PMID 37730182]; Mercury [PMID 16823088]; N-nitrosodimethylamine [PMID 19031421]; Resveratrol [PMID 12002526]; Vincristine [PMID 23649840]; all-trans-retinoic acid [PMID 33167477]; aristolochic acid A [PMID 33212167]; arsenite(3-) [PMID 32406909]; benzo[a]pyrene [PMID 17879257, 20097212, 22228805, 27901495]; benzo[a]pyrene diol epoxide I [PMID 20382639]; bisphenol A [PMID 28628672, 29275510, 31601247, 37567409]; chelator [PMID 30911355]; cisplatin [PMID 20540955]; crocidolite asbestos [PMID 29523930]; cyclophosphamide [PMID 16322899]; deoxynivalenol [PMID 31863870]; dexamethasone [PMID 28628672]; dorsomorphin [PMID 27188386].
BUB3 is affected by doxorubicin [PMID 16322899]; ethyl methanesulfonate [PMID 23649840]; hydroquinone [PMID 31256213]; indometacin [PMID 28628672]; ivermectin [PMID 32959892]; ozone [PMID 35430440]; paclitaxel [PMID 15907983]; paracetamol [PMID 22230336]; phenylmercury acetate [PMID 26272509, 27188386]; quercetin [PMID 21632981, 23727915]; ribonucleotide; valproic acid [PMID 23179753].
BUB3 is in a complex with G3BP1.